Schematic signaling pathway for mSH3BGRL or hSH3BGRL mutant-mediated metastasis
Dual-faced SH3BGRL: oncogenic in mice, tumor suppressive in humans. H Wang, et al. Oncogene. 2016 Jun 23;35(25):3303-3313. PMC4929482, F8

Schematic signaling pathway for mSH3BGRL or hSH3BGRL mutant-mediated metastasis. mSH3BGRL-alike hSH3BGRL mutants or with modification activate the downstream FAK/Src complex and the further AKT and Erk signals via c-Src kinase, and selectively blocking hyperactive c-Src by specific antagonists, including siRNAs could effectively delay tumor cell metastasis.

Possible Homo sapiens genes, matched automatically to the figure's text: SRC, MAPK3, AKT2, PTK2, AKT1, MAPK1, AKT3
